D-sorbitol-6-phosphate:NAD+ 2-oxidoreductase
KEGG reaction R07133

## Equation
Sorbitol 6-phosphate + NAD+ <=> D-Fructose 6-phosphate + NADH + H+

## Compounds
- NAD+ (C00003, C21H28N7O14P2)
- NADH (C00004, C21H29N7O14P2)
- H+ (C00080, H)
- D-Fructose 6-phosphate (C00085, C6H13O9P)
- Sorbitol 6-phosphate (C01096, C6H15O9P)

## Substrate-product pairs
- NAD+ / NADH (RC00001)
- D-Fructose 6-phosphate / Sorbitol 6-phosphate (RC00085)

## Pathways
- Fructose and mannose metabolism (map00051)
- Metabolic pathways (map01100)

## Enzymes
- sorbitol-6-phosphate 2-dehydrogenase (EC 1.1.1.140)

## Orthologs
- sorbitol-6-phosphate 2-dehydrogenase (srlD, K00068): E. coli srlD

## Cross-references
- RHEA: 19840
